Pathway figure: Model of achievement of SAA induced by NH4+ nutrition
Paper: NH4 + protects tomato plants against Pseudomonas syringae by activation of systemic acquired acclimation. Emma Fernández-Crespo, et al. J Exp Bot. 2015 Sep;66(21):6777-6790. PMC4623687, Fig. 9

Caption: Model of achievement of SAA induced by NH4+ nutrition. Tomato plants grown in NH4+ as a sole N source develop different responses to relieve the mild toxicity effect. These responses play an important role in achieving SAA and in the resistance against Pst. A common response against NH4+ nutrition is the accumulation of PAs to compensate for the lack of some cations other than NH4+, besides serving as a sink for excess NH4+ to reduce the toxicity. Here, basal metabolic changes induced by NH4+ nutrition were observed, specifically Put, ABA, and ferulic acid accumulation. Another response against the mild toxic effect of NH4+ nutrition is ROS accumulation and, consequently, the modification of the redox cell state. This modification occurs by the basal induction of CuAO and rboh1 genes observed in N-NH4+ plants. Moreover, it was found that basal stomatal closure is probably produced by H2O2 derived from enhanced CuAO activity, induced by ABA-mediated NH4+ responses. The chloroplast receives the stress signal (mediated by ROS) and activates retrograde signalling pathways, recruiting downstream ABA signalling to regulate the expression of NH4+-responsive genes in the nucleus and prevent NH4+ toxicity. The activation of this defensive pathway might induce the establishment of SAA in tomato plant leaves, allowing them to better withstand a subsequent Pst. (This figure is available in colour at JXB online.)
